Pathway figure: Roles of intestinal amino acid (AA) metabolic enzymes and AA-derived metabolites in IBD
Paper: Intestinal amino acid metabolic response and its roles in inflammatory bowel disease. Yuguo Niu, et al. Cell Commun Signal. 2026;24(NA). PMC12853750, F3
Automatic matches of the figure's words to Homo sapiens gene names (unchecked): IDO1, AADAT, GPR35, TPH1, AHR, SMS

Caption: The roles of intestinal amino acid (AA) metabolic enzymes and AA-derived metabolites in IBD. In intestinal cells, tryptophan (Trp) is primarily metabolized through the kynurenine (Kyn) pathway, followed by the serotonin pathway. The product kynurenic acid (Kna) activates the aryl hydrocarbon receptor (AhR) or G protein-coupled receptor 35 (GPR35) in epithelial cells or T cells, which ameliorating IBD. In the serotonin pathway, Trp is finally metabolized into 5-hydroxytryptamine (5-HT), which exerts diverse effects on IBD by acting on several 5-HT receptors (5-HTRs). Arginine (Arg) is converted into spermidine and spermine. Spermidine reduces colitis by maintaining a protective gut microbiota, suppressing α-defensin expression, and promoting epithelial proliferation and macrophage differentiation. This Figure was created by MedPeer (medpeer.cn)
